Reaction catalysed:
- ATP + H2O + 4 H(+)(in) = ADP + phosphate + 5 H(+)(out)
Rhea reactions: ATP + H2O + 4 H(+)(in) = ADP + phosphate + 5 H(+)(out) (RHEA:57720)
Cofactors recorded on its proteins: Mg(2+) (1)

- Enterobacter sp. (strain 638): atpA (A4WGF3), atpD (A4WGF5)
- Enterococcus faecalis (strain ATCC 700802 / V583): atpA (Q831A3), atpD (Q831A5), atpA (Q834X9)
- Enterococcus hirae (strain ATCC 9790 / DSM 20160 / JCM 8729 / LMG 6399 / NBRC 3181 / NCIMB 6459 / NCDO 1258 / NCTC 12367 / WDCM 00089 / R): atpA (P26679), atpD (P43451)
- Equisetum arvense (Field horsetail) (Common horsetail): atpB (O03069), Q04236, Q04238
- Eremothecium gossypii (strain ATCC 10895 / CBS 109.51 / FGSC 9923 / NRRL Y-1056) (Yeast) (Ashbya gossypii): VMA1 (Q9UVJ8)
- Erwinia tasmaniensis (strain DSM 17950 / CFBP 7177 / CIP 109463 / NCPPB 4357 / Et1/99): atpA (B2VCA6), atpD (B2VCA4)
- Erythrobacter litoralis (strain HTCC2594): atpA (Q2N8Z5), atpD (Q2N8Z2)
- Escherichia coli (strain 55989 / EAEC): atpA (B7L884), atpD (B7L882)
- Escherichia coli (strain ATCC 8739 / DSM 1576 / NBRC 3972 / NCIMB 8545 / WDCM 00012 / Crooks): atpA (B1IX04), atpD (B1IX06)
- Escherichia coli (strain K12 / DH10B): atpA (B1X9W2), atpD (B1X9W0)
- Escherichia coli (strain K12 / MC4100 / BW2952): atpA (C4ZZ12), atpD (C4ZZ10)
- Escherichia coli (strain K12): atpA (P0ABB0), atpD (P0ABB4), fliI (P52612)
- Escherichia coli (strain SE11): atpA (B6I3X1), atpD (B6I3W9)
- Escherichia coli (strain SMS-3-5 / SECEC): atpA (B1LL61), atpD (B1LL59)
- Escherichia coli (strain UTI89 / UPEC): atpA (Q1R4K0), atpD (Q1R4K2)
- Escherichia coli O127:H6 (strain E2348/69 / EPEC): atpA (B7UMJ9), atpD (B7UMJ7)
- Escherichia coli O139:H28 (strain E24377A / ETEC): atpA (A7ZTU6), atpD (A7ZTU4)
- Escherichia coli O157:H7: atpA (P0ABB2), atpD (P0ABB6)
- Escherichia coli O157:H7 (strain EC4115 / EHEC): atpA (B5YXD8), atpD (B5YXD6)
- Escherichia coli O17:K52:H18 (strain UMN026 / ExPEC): atpA (B7NF50), atpD (B7NF48)
- Escherichia coli O1:K1 / APEC: atpD (A1AHR4)
- Escherichia coli O45:K1 (strain S88 / ExPEC): atpA (B7MGF4), atpD (B7MGF2)
- Escherichia coli O6:H1 (strain CFT073 / ATCC 700928 / UPEC): atpA (P0ABB1), atpD (P0ABB5)
- Escherichia coli O6:K15:H31 (strain 536 / UPEC): atpA (Q0TAX5), atpD (Q0TAX7)
- Escherichia coli O7:K1 (strain IAI39 / ExPEC): atpA (B7NR36), atpD (B7NR34)
- Escherichia coli O8 (strain IAI1): atpA (B7M590), atpD (B7M588)
- Escherichia coli O81 (strain ED1a): atpA (B7N2H3), atpD (B7N2H1)
- Escherichia coli O9:H4 (strain HS): atpA (A8A6J7), atpD (A8A6J5)
- Escherichia fergusonii (strain ATCC 35469 / DSM 13698 / CCUG 18766 / IAM 14443 / JCM 21226 / LMG 7866 / NBRC 102419 / NCTC 12128 / CDC 0568-73): atpA (B7LK79), atpD (B7LK77)
- Eucalyptus globulus subsp. globulus (Tasmanian blue gum): atpA (Q49L13), atpB (Q49KZ1)
- Eucomis bicolor (King's flower) (Pineapple lily): atpB (Q85V44)
- Eucomis montana (Pineapple lily): atpB (Q85V45)
- Euglena gracilis: atpA (P30392), atpB (P31476)
- Exiguobacterium artemiae (strain DSM 17290 / CCUG 55495 / CIP 109462 / JCM 13490 / 255-15) (Exiguobacterium sibiricum): atpA (B1YMR6)
- Exiguobacterium sp. (strain ATCC BAA-1283 / AT1b): atpA (C4KYS5)
- Fervidobacterium islandicum: atpD (O50341)
- Fervidobacterium nodosum (strain ATCC 35602 / DSM 5306 / Rt17-B1): atpA (A7HJV9), atpD (A7HJV7)
- Flavobacterium johnsoniae (strain ATCC 17061 / DSM 2064 / JCM 8514 / BCRC 14874 / CCUG 350202 / NBRC 14942 / NCIMB 11054 / UW101) (Cytophaga johnsonae): atpA (A5FL34), atpD (A5FLS1)
- Flavobacterium psychrophilum (strain ATCC 49511 / DSM 21280 / CIP 103535 / JIP02/86): atpA (A6H2D7), atpD (A6GVV9)
- Francisella philomiragia subsp. philomiragia (strain ATCC 25017 / CCUG 19701 / FSC 153 / O#319-036): atpA (B0TWS5), atpD (B0TWS7)
- Francisella tularensis subsp. holarctica (strain FTNF002-00 / FTA): atpA (A7NEH6), atpD (A7NEH4)
- Francisella tularensis subsp. holarctica (strain LVS): atpA (Q2A1I0), atpD (Q2A1I2)
- Francisella tularensis subsp. holarctica (strain OSU18): atpA (Q0BK82), atpD (Q0BK84)
- Francisella tularensis subsp. mediasiatica (strain FSC147): atpA (B2SEX9), atpD (B2SEY1)
- Francisella tularensis subsp. novicida (strain ATCC 15482 / CCUG 33449 / U112): atpA (A0Q8E1), atpD (A0Q8D9)
- Francisella tularensis subsp. tularensis (strain FSC 198): atpA (Q14K08), atpD (Q14K06)
- Francisella tularensis subsp. tularensis (strain SCHU S4 / Schu 4): atpA (Q5NIK5), atpD (Q5NIK3)
- Francisella tularensis subsp. tularensis (strain WY96-3418): atpA (A4IW22), atpD (A4IW24)
- Frankia alni (strain DSM 45986 / CECT 9034 / ACN14a): atpA (Q0RDB2), atpD (Q0RDB4)
- Frankia casuarinae (strain DSM 45818 / CECT 9043 / HFP020203 / CcI3): atpA (Q2J6N1), atpD (Q2J6N3)
- Fucus vesiculosus (Bladder wrack): atpB (Q2PQH4)
- Fusobacterium nucleatum subsp. nucleatum (strain ATCC 25586 / DSM 15643 / BCRC 10681 / CIP 101130 / JCM 8532 / KCTC 2640 / LMG 13131 / VPI 4355): atpA (Q8RGE0), atpD (Q8RGE2)
- Galbulimima belgraveana (Northern pigeonberry ash) (Eupomatia belgraveana): atpB (Q9MRI8)
- Galdieria sulphuraria (Red alga): atpA (P35009), atpB (Q08807)
- Gallus gallus (Chicken): ATP5F1B (Q5ZLC5), ATP6V1A (Q90647)
- Geobacillus kaustophilus (strain HTA426): atpA (Q5KUJ1), atpD (Q5KUJ3)
- Geobacillus sp. (strain WCH70): atpA (C5D992), atpD (C5D990)
- Geobacillus stearothermophilus (Bacillus stearothermophilus): atpA (P42005), atpD (P42006)
- Geobacillus thermodenitrificans (strain NG80-2): atpA (A4ITJ1), atpD (A4ITI9)
- Geobacillus thermoleovorans (Bacillus thermoleovorans): atpD (Q9LA80)
- Geobacter metallireducens (strain ATCC 53774 / DSM 7210 / GS-15): atpA (Q39Q54), atpD (Q39Q56)
- Geobacter sp. (strain M21): atpA (C6E9F3), atpD (C6E9F1)
- Geobacter sulfurreducens (strain ATCC 51573 / DSM 12127 / PCA): atpA (Q74GY2), atpD (Q74GY0)
- Geotalea daltonii (strain DSM 22248 / JCM 15807 / FRC-32) (Geobacter daltonii): atpA (B9LZ86), atpD (B9LZ84)
- Geotalea uraniireducens (strain Rf4) (Geobacter uraniireducens): atpA (A5G9D6), atpD (A5G9D8)
- Gillisella ampelina (strain ATCC BAA-846 / DSM 112012 / S4) (Agrobacterium vitis): atpA (B9JTR4)
- Glaesserella parasuis serovar 5 (strain SH0165) (Haemophilus parasuis): atpA (B8F772), atpD (B8F774)
- Gloeobacter violaceus (strain ATCC 29082 / PCC 7421): atpA (Q7NCS3), atpD (Q7NHG7)
- Gloeothece citriformis (strain PCC 7424) (Cyanothece sp. (strain PCC 7424)): atpA (B7KKR4), atpD (B7KGV4)
- Gluconacetobacter diazotrophicus (strain ATCC 49037 / DSM 5601 / CCUG 37298 / CIP 103539 / LMG 7603 / PAl5): atpA (A9H9A4), atpD (A9H9A8)
- Gluconobacter oxydans (strain 621H) (Gluconobacter suboxydans): atpA1 (Q5FRC7), atpA2 (Q5FNY6), atpD1 (Q5FRC5), atpD2 (Q5FNZ3)
- Glycine max (Soybean) (Glycine hispida): atpA (Q2PMS8), atpB (Q2PMV0)
- Gnetum parvifolium (Small-leaved jointfir) (Gnetum scandens var. parvifolium): atpA (A6BM08), atpB (A6BM09)
- Gossypium barbadense (Sea Island cotton) (Hibiscus barbadensis): atpA (A0ZZ20), atpB (A0ZZ42)
- Gossypium hirsutum (Upland cotton) (Gossypium mexicanum): atpA (Q2L8Z1), atpB (Q2L917), CVA69.24 (P31405)
- Gracilaria tenuistipitata var. liui (Red alga): atpA (Q6B8Q8), atpB (Q6B8S4)
- Granulibacter bethesdensis (strain ATCC BAA-1260 / CGDNIH1): atpA (Q0BQE6), atpD (Q0BQE8)
- Guillardia theta (Cryptophyte) (Cryptomonas phi): atpA (O78475), atpB (O78491)
- Haemophilus ducreyi (strain 35000HP / ATCC 700724): atpA (Q7VPP2), atpD (Q7VPP0)
- Haemophilus influenzae (strain 86-028NP): atpA (Q4QN62), atpD (Q4QN64)
- Haemophilus influenzae (strain ATCC 51907 / DSM 11121 / KW20 / Rd): atpA (P43714), atpD (P43715)
- Haemophilus influenzae (strain PittEE): atpA (A5UA09), atpD (A5UA11)
- Haemophilus influenzae (strain PittGG): atpA (A5UGZ1), atpD (A5UGY9)
- Hahella chejuensis (strain KCTC 2396): atpA1 (Q2SNG7), atpA2 (Q2S6N9), atpD (Q2S6P1)
- Halalkalibacterium halodurans (strain ATCC BAA-125 / DSM 18197 / FERM 7344 / JCM 9153 / C-125) (Bacillus halodurans): atpA (Q9K6H3), atpD (Q9K6H5)
- Haloarcula marismortui (strain ATCC 43049 / DSM 3752 / JCM 8966 / VKM B-1809) (Halobacterium marismortui): atpA (Q5UXY8)
- Halobacterium salinarum (strain ATCC 29341 / DSM 671 / R1): atpA (B0R755)
- Halobacterium salinarum (strain ATCC 700922 / JCM 11081 / NRC-1) (Halobacterium halobium): atpA (Q9HNE3)
- Haloferax volcanii (strain ATCC 29605 / DSM 3757 / JCM 8879 / NBRC 14742 / NCIMB 2012 / VKM B-1768 / DS2) (Halobacterium volcanii): atpA (Q48332)
- Haloquadratum walsbyi (strain DSM 16790 / HBSQ001): atpA (Q18FB7)
- Halorhodospira halophila (strain DSM 244 / SL1) (Ectothiorhodospira halophila (strain DSM 244 / SL1)): atpA (A1WZT3), atpD (A1WZT1)
- Halothermothrix orenii (strain H 168 / OCM 544 / DSM 9562): atpA (B8CZ12), atpA (B8CZG8)
- Helianthus annuus (Common sunflower): atpA (Q1KXW5), atpB (Q1KXV2), YMF19 (P41248)
- Helicobacter acinonychis (strain Sheeba): atpA (Q17Y80), atpD (Q17Y78)
- Helicobacter hepaticus (strain ATCC 51449 / 3B1): atpA (Q7VJ23), atpD (Q7VJ21)
- Helicobacter pylori (strain ATCC 700392 / 26695) (Campylobacter pylori): atpA (P55987), atpD (P55988), fliI (O07025)
- Helicobacter pylori (strain DSM 105292 / G27): atpA (B5Z8D2), atpD (B5Z8D0)
- Helicobacter pylori (strain HPAG1): atpA (Q1CSD3), atpD (Q1CSD5)
- Helicobacter pylori (strain J99 / ATCC 700824) (Campylobacter pylori J99): atpA (Q9ZK79), atpD (Q9ZK81), fliI (Q9ZJJ3)
- Helicobacter pylori (strain P12): atpA (B6JMX4), atpD (B6JMX2)
- Helicobacter pylori (strain Shi470): atpA (B2UUP2)
- Heliobacterium modesticaldum (strain ATCC 51547 / Ice1): atpA (B0THN4), atpD (B0THN2)
- Hemicentrotus pulcherrimus (Sea urchin) (Strongylocentrotus pulcherrimus): Q25117
- Herminiimonas arsenicoxydans: atpA (A4GAH1), atpD (A4GAG9)
- Herpetosiphon aurantiacus (Herpetosiphon giganteus): atpD (P42466)
- Herpetosiphon aurantiacus (strain ATCC 23779 / DSM 785 / 114-95): atpA (A9AVV2), atpD (A9AVV4)
- Hevea brasiliensis (Para rubber tree) (Siphonia brasiliensis): ATPB (P29685)
- Histophilus somni (strain 129Pt) (Haemophilus somnus): atpA (Q0I5X1), atpD (Q0I5X3)
- Histophilus somni (strain 2336) (Haemophilus somnus): atpA (B0UWG7), atpD (B0UWG5)
- Homo sapiens (Human): ATP5F1B (P06576), ATP6V1A (P38606)
- Hordeum vulgare (Barley): atpA (A1E9I8), atpB (P00828), Q40002
- Huperzia lucidula (Shining clubmoss) (Lycopodium lucidulum): atpA (Q5SCX6), atpB (Q5SCV8)
- Hyacinthoides non-scripta (English bluebell) (Hyacinthus non-scriptus): atpB (Q85V26)
- Hyacinthus orientalis (Common hyacinth): atpB (Q85V28)
- Hydrogenobaculum sp. (strain Y04AAS1): atpA (B4U989)
- Hydrogenovibrio crunogenus (strain DSM 25203 / XCL-2) (Thiomicrospira crunogena): atpA (Q31DL8), atpD (Q31DM0)
- Hyophorbe lagenicaulis (Bottle palm): atpB (Q9BA84)
- Hyperthermus butylicus (strain DSM 5456 / JCM 9403 / PLM1-5): atpA (A2BKX6)
- Hyphaene coriacea (Ilala palm): atpB (Q7HHY5)
- Hyphomonas neptunium (strain ATCC 15444): atpA (Q0C0Z8), atpD (Q0C100)
- Hypolepis hostilis (Fern) (Cheilanthes hostilis): atpB (O03070)
- Idiomarina loihiensis (strain ATCC BAA-735 / DSM 15497 / L2-TR): atpA (Q5QZI4), atpD (Q5QZI6)
- Idiospermum australiense (Ribbonwood tree) (Calycanthus australiensis): atpB (Q9MRF3)
- Ignicoccus hospitalis (strain KIN4/I / DSM 18386 / JCM 14125): atpA (A8AC29)
- Illicium oligandrum (Star anise): atpA (A6MMS9), atpB (A6MMV1)
- Ipomoea aquatica (Water spinach) (Ipomoea reptans): atpB (Q8MBQ1)
- Ipomoea batatas (Sweet potato) (Convolvulus batatas): atpB (P07137)
- Ipomoea coccinea (Scarlet morning-glory) (Quamoclit coccinea): atpB (Q8MBQ4)
- Ipomoea obscura (Obscure morning glory) (Convolvulus obscurus): atpB (Q7H8L9)
- Ipomoea purpurea (Common morning glory) (Pharbitis purpurea): atpA (A7Y3A4), atpB (A7Y3E6)
- Ipomoea quamoclit (Cypress vine) (Convolvulus pennatus): atpB (Q8MBQ3)
- Ipomoea setosa (Brazilian morning glory): atpB (Q7H8M1)
- Ipomoea wrightii (Wright's morning glory): atpB (Q8MBQ2)
- Jannaschia sp. (strain CCS1): atpA (Q28TJ8), atpD (Q28TJ6)
- Janthinobacterium sp. (strain Marseille) (Minibacterium massiliensis): atpA (A6T472), atpD (A6T470)
- Jasminum nudiflorum (Winter jasmine): atpA (Q06RE6), atpB (Q06RC2)
- Karelsulcia muelleri (strain GWSS) (Sulcia muelleri): atpA (A8Z5R1), atpD (A8Z6C7)
- Kineococcus radiotolerans (strain ATCC BAA-149 / DSM 14245 / SRS30216): atpA (A6W7G7), atpD (A6W7G9)
- Klebsiella pneumoniae subsp. pneumoniae (strain ATCC 700721 / MGH 78578): atpA (A6TG38), atpD (A6TG36)
- Klebsiella variicola (strain 342) (Klebsiella pneumoniae): atpA (B5XZM2), atpD (B5XZM4)
- Kluyveromyces lactis (strain ATCC 8585 / CBS 2359 / DSM 70799 / NBRC 1267 / NRRL Y-1140 / WM37) (Yeast) (Candida sphaerica): ATP2 (P49376)
- Kocuria rhizophila (strain ATCC 9341 / DSM 348 / NBRC 103217 / DC2201): atpA (B2GLY8)
- Koribacter versatilis (strain Ellin345): atpA (Q1IIG6), atpD (Q1IIG8)
- Kosmotoga olearia (strain ATCC BAA-1733 / DSM 21960 / TBF 19.5.1): atpA (C5CIV6)
- Lachenalia pusilla (Cape cowslips) (Polyxena pusilla): atpB (Q85V35)
- Lachnoclostridium phytofermentans (strain ATCC 700394 / DSM 18823 / ISDg) (Clostridium phytofermentans): atpA (A9KK94), atpD (A9KK92)
- Lacticaseibacillus casei (Lactobacillus casei): atpD (Q03234)
- Lacticaseibacillus casei (strain BL23) (Lactobacillus casei): atpA (B3WDL6), atpD (B3WDL8)
- Lacticaseibacillus paracasei (strain ATCC 334 / BCRC 17002 / CCUG 31169 / CIP 107868 / KCTC 3260 / NRRL B-441) (Lactobacillus paracasei): atpA (Q03A20), atpD (Q03A18)
- Lactiplantibacillus plantarum (strain ATCC BAA-793 / NCIMB 8826 / WCFS1) (Lactobacillus plantarum): atpA (Q88UU1), atpD (Q88UU3)
- Lactobacillus acidophilus (strain ATCC 700396 / NCK56 / N2 / NCFM): atpA (Q5FKY2), atpD (Q5FKY0)
- Lactobacillus delbrueckii subsp. bulgaricus (strain ATCC 11842 / DSM 20081 / BCRC 10696 / JCM 1002 / NBRC 13953 / NCIMB 11778 / NCTC 12712 / WDCM 00102 / Lb 14): atpA (Q1GAW7), atpD (Q1GAW5)
- Lactobacillus delbrueckii subsp. bulgaricus (strain ATCC BAA-365 / Lb-18): atpA (Q04BA5), atpD (Q04BA3)
- Lactobacillus gasseri (strain ATCC 33323 / DSM 20243 / BCRC 14619 / CIP 102991 / JCM 1131 / KCTC 3163 / NCIMB 11718 / NCTC 13722 / AM63): atpA (Q042L3), atpD (Q042L5)
- Lactobacillus helveticus (strain DPC 4571): atpA (A8YUJ9), atpD (A8YUK1)
- Lactobacillus johnsonii (strain CNCM I-12250 / La1 / NCC 533): atpA (Q74K17), atpD (Q74K15)
- Lactococcus lactis subsp. cremoris (strain MG1363): atpA (A2RMI4), atpD (A2RMI2)
- Lactococcus lactis subsp. cremoris (strain SK11): atpA (Q02XA3), atpD (Q02XA5)
- Lactococcus lactis subsp. lactis (strain IL1403) (Streptococcus lactis): atpA (Q9CER8), atpD (Q9CES0)
- Lactuca sativa (Garden lettuce): atpA (Q332Y4), atpB (Q332X1)
- Laribacter hongkongensis (strain HLHK9): atpA (C1D5G4), atpD (C1D5G2)
- Latilactobacillus sakei subsp. sakei (strain 23K) (Lactobacillus sakei subsp. sakei): atpA (Q38WK3), atpD (Q38WK5)
- Lawsonia intracellularis (strain PHE/MN1-00): atpA (Q1MRB9), atpD (Q1MRB8)
- Legionella pneumophila (strain Corby): atpA1 (A5IFJ9), atpA2 (A5III5), atpD (A5III3)
- Legionella pneumophila (strain Lens): atpA (Q5WSG6), atpD (Q5WSG8)
- Legionella pneumophila (strain Paris): atpA1 (Q5X2Q3), atpA2 (Q5X0P1), atpD (Q5X0P3)
- Legionella pneumophila subsp. pneumophila (strain Philadelphia 1 / ATCC 33152 / DSM 7513): atpA1 (Q5ZWN7), atpA2 (Q5ZR99), atpD (Q5ZRA1)
- Leifsonia xyli subsp. xyli (strain CTCB07): atpA (Q6AG60), atpD (Q6AG58)
- Lemna minor (Common duckweed): atpA (A9L981), atpB (A9L9A3)
- Lepidium virginicum (Virginia pepperweed): atpA (A4QL91), atpB (A4QLB3)
- Leptospira biflexa serovar Patoc (strain Patoc 1 / ATCC 23582 / Paris): atpA (B0SLC6), atpD (B0SLC8)
- Leptospira biflexa serovar Patoc (strain Patoc 1 / Ames): atpA (B0SDA3), atpD (B0SDA5)
- Leptospira borgpetersenii serovar Hardjo-bovis (strain JB197): atpA (Q04S16), atpD (Q04S18)
- Leptospira borgpetersenii serovar Hardjo-bovis (strain L550): atpA (Q04ZU3), atpD (Q04ZU5)
- Leptospira interrogans serogroup Icterohaemorrhagiae serovar Lai (strain 56601): atpA (Q8F2J2), atpD (Q8F2J5)
- Leptospira interrogans serogroup Icterohaemorrhagiae serovar copenhageni (strain Fiocruz L1-130): atpA (Q72SY1), atpD (Q72SX9)
- Leptothrix cholodnii (strain ATCC 51168 / LMG 8142 / SP-6) (Leptothrix discophora (strain SP-6)): atpA (B1Y3S9)
- Leuconostoc citreum (strain KM20): atpA (B1MW87), atpD (B1MW85)
- Leuconostoc mesenteroides subsp. mesenteroides (strain ATCC 8293 / DSM 20343 / BCRC 11652 / CCM 1803 / JCM 6124 / NCDO 523 / NBRC 100496 / NCIMB 8023 / NCTC 12954 / NRRL B-1118 / 37Y): atpA (Q03V27), atpD (Q03V29)
- Levilactobacillus brevis (strain ATCC 367 / BCRC 12310 / CIP 105137 / JCM 1170 / LMG 11437 / NCIMB 947 / NCTC 947) (Lactobacillus brevis): atpA (Q03QY6), atpD (Q03QY8)
- Licuala grandis (Ruffled fan palm) (Pritchardia grandis): atpB (Q7HHY7)
- Ligilactobacillus salivarius (strain UCC118) (Lactobacillus salivarius): atpA (Q1WUC8), atpD (Q1WUC6)
- Limosilactobacillus fermentum (strain NBRC 3956 / LMG 18251) (Lactobacillus fermentum): atpA (B2GAU3)
- Limosilactobacillus reuteri (strain DSM 20016) (Lactobacillus reuteri): atpA (A5VIQ9), atpD (A5VIR1)
- Limosilactobacillus reuteri subsp. reuteri (strain JCM 1112) (Lactobacillus reuteri): atpA (B2G689), atpD (B2G691)
- Liriodendron tulipifera (Tuliptree) (Tulip poplar): atpA (Q0G9N4), atpB (Q9MU43)
- Listeria innocua serovar 6a (strain ATCC BAA-680 / CLIP 11262): atpA1 (Q92FH0), atpA2 (Q927W2), atpD1 (Q92FG8), atpD2 (Q927W4)
- Listeria monocytogenes serotype 4b (strain F2365): atpA1 (Q724W6), atpA2 (Q71WP7), atpD1 (Q724W4), atpD2 (Q71WP9)
- Listeria monocytogenes serovar 1/2a (strain ATCC BAA-679 / EGD-e): atpA1 (Q8YAM8), atpA2 (Q8Y4C0), atpD1 (Q8YAM6), atpD2 (Q8Y4C1)
- Listeria welshimeri serovar 6b (strain ATCC 35897 / DSM 20650 / CCUG 15529 / CIP 8149 / NCTC 11857 / SLCC 5334 / V8): atpA1 (A0AFQ9), atpA2 (A0ALL5), atpD1 (A0AFR1), atpD2 (A0ALL3)
- Lobularia maritima (Sweet alyssum) (Alyssum maritimum): atpA (A4QLH9), atpB (A4QLK1)
- Lolium perenne (Perennial ryegrass): atpA (A8Y9G7), atpB (A8Y9H7)
- Lonchitis hirsuta (Tomato fern): atpB (O03073)
- Lotus japonicus (Lotus corniculatus var. japonicus): atpA (Q9BBS3), atpB (Q9BBU0)
- Lysinibacillus sphaericus (strain C3-41): atpA (B1HM54), atpD (B1HM56)
- Macrococcoides caseolyticum (strain JCSC5402) (Macrococcus caseolyticus): atpA (B9E8E8), atpD (B9E8E6)
- Magnetococcus marinus (strain ATCC BAA-1437 / JCM 17883 / MC-1): atpA (A0LDA2), atpD (A0LDA0)
- Magnolia tripetala (Umbrella-tree) (Magnolia virginiana var. tripetala): atpB (Q9MU41)
- Malacoplasma penetrans (strain HF-2) (Mycoplasma penetrans): atpA (Q8EWZ0), atpD (Q8EWY8)
- Manduca sexta (Tobacco hawkmoth) (Tobacco hornworm): VHAA (P31400)
- Manihot esculenta (Cassava) (Jatropha manihot): atpA (B1NWD5), atpB (B1NWF7)
- Mannheimia succiniciproducens (strain KCTC 0769BP / MBEL55E): atpA (Q65Q05), atpD (Q65Q07)
- Marchantia polymorpha (Common liverwort) (Marchantia aquatica): atpA (P06283), atpB (P06284), YMF19 (P38462)
- Maricaulis maris (strain MCS10) (Caulobacter maris): atpA (Q0AKV8), atpD (Q0AKW0)
- Marinobacter nauticus (strain ATCC 700491 / DSM 11845 / VT8) (Marinobacter aquaeolei): atpA (A1U7H6), atpD (A1U7H4)
- Marinomonas sp. (strain MWYL1): atpA1 (A6VWQ6), atpA2 (A6W3T0), atpD1 (A6VWP9), atpD2 (A6W3S8)
- Medicago sativa (Alfalfa): atpB (Q9TKI7)
- Mesocricetus auratus (Golden hamster): ATP5F1B (Q0QEP2), ATP6V1A (P86205)
- Mesomycoplasma hyopneumoniae (strain 232) (Mycoplasma hyopneumoniae): atpA (Q601Z7), atpD (Q601Z5)
- Mesomycoplasma hyopneumoniae (strain 7448) (Mycoplasma hyopneumoniae): atpA (Q4A8W1), atpD (Q4A8V9)
- Mesomycoplasma hyopneumoniae (strain J / ATCC 25934 / NCTC 10110) (Mycoplasma hyopneumoniae): atpA (Q4AAV9), atpD (Q4AAV7)
- Mesoplasma florum (strain ATCC 33453 / NBRC 100688 / NCTC 11704 / L1) (Acholeplasma florum): atpA (Q6F204), atpD (Q6F202)
- Mesorhizobium japonicum (strain LMG 29417 / CECT 9101 / MAFF 303099) (Mesorhizobium loti (strain MAFF 303099)): atpA (Q98EV6), atpD (Q98EV8)
- Mesostigma viride (Green alga): atpA (Q9MUT2), atpB (Q9MUT5)
- Metallosphaera sedula (strain ATCC 51363 / DSM 5348 / JCM 9185 / NBRC 15509 / TH2): atpA (A4YI05)
- Metamycoplasma arthritidis (strain 158L3-1) (Mycoplasma arthritidis): atpA (B3PLV6)
- Methanobrevibacter smithii (strain ATCC 35061 / DSM 861 / OCM 144 / PS): atpA (A5UKB2)
- Methanocaldococcus jannaschii (strain ATCC 43067 / DSM 2661 / JAL-1 / JCM 10045 / NBRC 100440) (Methanococcus jannaschii): atpA (Q57670)
- Methanocella arvoryzae (strain DSM 22066 / NBRC 105507 / MRE50): atpA (Q0W363)
- Methanococcoides burtonii (strain DSM 6242 / NBRC 107633 / OCM 468 / ACE-M): atpA (Q12WL1)
- Methanococcus aeolicus (strain ATCC BAA-1280 / DSM 17508 / OCM 812 / Nankai-3): atpA (A6UT35)
- Methanococcus maripaludis (strain C5 / ATCC BAA-1333): atpA (A4FXD4)
- Methanococcus maripaludis (strain C6 / ATCC BAA-1332): atpA (A9AAQ4)
- Methanococcus maripaludis (strain C7 / ATCC BAA-1331): atpA (A6VFZ2)
- Methanococcus maripaludis (strain DSM 14266 / JCM 13030 / NBRC 101832 / S2 / LL): atpA (Q6LYE7)
- Methanococcus vannielii (strain ATCC 35089 / DSM 1224 / JCM 13029 / OCM 148 / SB): atpA (A6UP54)
- Methanocorpusculum labreanum (strain ATCC 43576 / DSM 4855 / Z): atpA (A2SST5)
- Methanoculleus marisnigri (strain ATCC 35101 / DSM 1498 / JR1): atpA (A3CS71)
- Methanopyrus kandleri (strain AV19 / DSM 6324 / JCM 9639 / NBRC 100938): atpA (Q8TWL6)
- Methanoregula boonei (strain DSM 21154 / JCM 14090 / 6A8): atpA (A7IAU8)
- Methanosarcina acetivorans (strain ATCC 35395 / DSM 2834 / JCM 12185 / C2A): atpA (Q8TIJ1)
- Methanosarcina barkeri: atpA (P22662)
- Methanosarcina barkeri (strain Fusaro / DSM 804): atpA (Q46FH3)
- Methanosarcina mazei (strain ATCC BAA-159 / DSM 3647 / Goe1 / Go1 / JCM 11833 / OCM 88) (Methanosarcina frisia): atpA (Q60186)
- Methanosphaera stadtmanae (strain ATCC 43021 / DSM 3091 / JCM 11832 / MCB-3): atpA (Q2NF87)
- Methanospirillum hungatei JF-1 (strain ATCC 27890 / DSM 864 / NBRC 100397 / JF-1): atpA1 (Q2FP52), atpA2 (Q2FL43), atpA3 (Q2FQE9)
- Methanothermobacter thermautotrophicus (strain ATCC 29096 / DSM 1053 / JCM 10044 / NBRC 100330 / Delta H) (Methanobacterium thermoautotrophicum): atpA (O27036)
- Methanothrix thermoacetophila (strain DSM 6194 / JCM 14653 / NBRC 101360 / PT) (Methanosaeta thermophila): atpA (A0B9K2)
- Methylibium petroleiphilum (strain ATCC BAA-1232 / LMG 22953 / PM1): atpA (A2SC68), atpD (A2SC70)
- Methylobacillus flagellatus (strain ATCC 51484 / DSM 6875 / VKM B-1610 / KT): atpA (Q1GXM8), atpD (Q1GXN0)
- Methylobacterium nodulans (strain LMG 21967 / CNCM I-2342 / ORS 2060): atpA (B8IN03)
- Methylobacterium radiotolerans (strain ATCC 27329 / DSM 1819 / JCM 2831 / NBRC 15690 / NCIMB 10815 / 0-1): atpA (B1LVH1)
- Methylobacterium sp. (strain 4-46): atpA (B0UE41)
- Methylocella silvestris (strain DSM 15510 / CIP 108128 / LMG 27833 / NCIMB 13906 / BL2): atpA (B8EQP9)
- Methylococcus capsulatus (strain ATCC 33009 / NCIMB 11132 / Bath): atpA1 (Q60CR6), atpA2 (Q603U2), atpD (Q60CR4)
- Methylorubrum extorquens (strain CM4 / NCIMB 13688) (Methylobacterium extorquens): atpA (B7KUA4)
- Methylorubrum extorquens (strain PA1) (Methylobacterium extorquens): atpA (A9W2R3)
- Methylorubrum populi (strain ATCC BAA-705 / NCIMB 13946 / BJ001) (Methylobacterium populi): atpA (B1ZEE9)
- Microcystis aeruginosa (strain NIES-843 / IAM M-2473): atpA (B0JWV1), atpD (B0JFM7)
- Microlepia platyphylla (Plate fern) (Davallia platyphylla): atpB (O03074)
- Microlepia szechuanica (Fern): atpB (O03075)
- Montinia caryophyllacea (Wild clove bush): atpB (Q8MBF7)
- Moorella thermoacetica (strain ATCC 39073 / JCM 9320): atpA (Q2RFX7), atpD (Q2RFX9)
- Morus indica (Mulberry): atpA (Q09X32), atpB (Q09X10)
- Mus musculus (Mouse): Atp5f1b (P56480), Atp6v1a (P50516)
- Mycobacterium avium (strain 104): atpA (A0QCX6), atpD (A0QCX8)
- Mycobacterium bovis (strain ATCC BAA-935 / AF2122/97): atpA (P63674), atpD (P63678)
- Mycobacterium bovis (strain BCG / Pasteur 1173P2): atpA (A1KI96), atpD (A1KI98)
- Mycobacterium bovis (strain BCG / Tokyo 172 / ATCC 35737 / TMC 1019): atpA (C1AMV2), atpD (C1AMV4)
- Mycobacterium leprae (strain Br4923): atpA (B8ZR40)
- Mycobacterium leprae (strain TN): atpA (P45825), atpD (P45823)
- Mycobacterium marinum (strain ATCC BAA-535 / M): atpA (B2HQK4), atpD (B2HQK2)
- Mycobacterium sp. (strain JLS): atpA (A3Q3B3), atpD (A3Q3B1)
- Mycobacterium sp. (strain KMS): atpA (A1UJY6), atpD (A1UJY4)
- Mycobacterium sp. (strain MCS): atpA (Q1B551), atpD (Q1B553)
- Mycobacterium tuberculosis (strain ATCC 25177 / H37Ra): atpA (A5U207), atpD (A5U209)
- Mycobacterium tuberculosis (strain ATCC 25618 / H37Rv): atpA (P9WPU7), atpD (P9WPU5)
- Mycobacterium tuberculosis (strain CDC 1551 / Oshkosh): atpA (P9WPU6), atpD (P9WPU4)
- Mycobacterium ulcerans (strain Agy99): atpA (A0PUK2), atpD (A0PUK0)
- Mycobacteroides abscessus (strain ATCC 19977 / DSM 44196 / CCUG 20993 / CIP 104536 / JCM 13569 / NCTC 13031 / TMC 1543 / L948) (Mycobacterium abscessus): atpA (B1MLW0)
- Mycolicibacterium gilvum (strain PYR-GCK) (Mycobacterium gilvum (strain PYR-GCK)): atpA (A4T8K0), atpD (A4T8K2)
- Mycolicibacterium paratuberculosis (strain ATCC BAA-968 / K-10) (Mycobacterium paratuberculosis): atpA (Q73X57), atpD (Q73X59)
- Mycolicibacterium smegmatis (strain ATCC 700084 / mc(2)155) (Mycobacterium smegmatis): atpA (A0R202), atpD (A0R200)
- Mycolicibacterium vanbaalenii (strain DSM 7251 / JCM 13017 / BCRC 16820 / KCTC 9966 / NRRL B-24157 / PYR-1) (Mycobacterium vanbaalenii): atpA (A1TD57), atpD (A1TD55)
- Mycoplasma capricolum subsp. capricolum (strain California kid / ATCC 27343 / NCTC 10154): atpA (Q2ST36), atpD (Q2ST34)
- Mycoplasma mobile (strain ATCC 43663 / 163K / NCTC 11711) (Mesomycoplasma mobile): atpA (Q6KI79), atpD (Q6KI82)
- Mycoplasma mycoides subsp. mycoides SC (strain CCUG 32753 / NCTC 10114 / PG1): atpA (Q6MS92), atpD (Q6MS94)
- Mycoplasmoides gallisepticum (strain R(low / passage 15 / clone 2)) (Mycoplasma gallisepticum): atpA (P33252), atpD (P33253)
- Mycoplasmoides genitalium (strain ATCC 33530 / DSM 19775 / NCTC 10195 / G37) (Mycoplasma genitalium): atpA (P47641), atpD (P47639)
- Mycoplasmoides pneumoniae (strain ATCC 29342 / M129 / Subtype 1) (Mycoplasma pneumoniae): atpA (Q50329), atpD (Q50331)
- Mycoplasmopsis agalactiae (strain NCTC 10123 / CIP 59.7 / PG2) (Mycoplasma agalactiae): atpA (A5IYE3)
- Mycoplasmopsis pulmonis (strain UAB CTIP) (Mycoplasma pulmonis): atpA1 (Q98QU3), atpA2 (Q98QB7), atpD1 (Q98QU5), atpD2 (Q98QB6)
- Mycoplasmopsis synoviae (strain 53) (Mycoplasma synoviae): atpA (Q4A602), atpD (Q4A604)
- Myristica fragrans (Nutmeg): atpB (Q9MU30)
- Myxococcus xanthus: atpA (Q07405)
- Myxococcus xanthus (strain DK1622): atpA (Q1CWT2), atpD (Q1CX36)
- Nandina domestica (Heavenly bamboo): atpA (Q09FX6), atpB (Q09FV4)
- Nanoarchaeum equitans (strain Kin4-M): atpA (Q74MJ7)
- Nasturtium officinale (Watercress) (Rorippa nasturtium-aquaticum): atpA (A4QLR8), atpB (A4QLU0)
- Natranaerobius thermophilus (strain ATCC BAA-1301 / DSM 18059 / JW/NM-WN-LF): atpA (B2A3G4)
- Natronomonas pharaonis (strain ATCC 35678 / DSM 2160 / CIP 103997 / JCM 8858 / NBRC 14720 / NCIMB 2260 / Gabara) (Halobacterium pharaonis): atpA (Q3ITC8)
- Nautilia profundicola (strain ATCC BAA-1463 / DSM 18972 / AmH): atpD (B9L7Y7)
- Neisseria gonorrhoeae (strain ATCC 700825 / FA 1090): atpA (Q5F4Z2), atpD (Q5F4Z0)
- Neisseria gonorrhoeae (strain NCCP11945): atpD (B4RJG0)
- Neisseria meningitidis serogroup A / serotype 4A (strain DSM 15465 / Z2491): atpA (Q9JW72), atpD (Q9JW70)
- Neisseria meningitidis serogroup B (strain ATCC BAA-335 / MC58): atpA (Q9JXQ0), atpD (Q9JXQ2)
- Neisseria meningitidis serogroup C (strain 053442): atpA (A9M121), atpD (A9M123)
- Neisseria meningitidis serogroup C / serotype 2a (strain ATCC 700532 / DSM 15464 / FAM18): atpA (A1KW13), atpD (A1KW11)
- Nephroselmis olivacea (Green alga): atpA (Q9TL16), atpB (Q9TL34)
- Neurospora crassa (strain ATCC 24698 / 74-OR23-1A / CBS 708.71 / DSM 1257 / FGSC 987): atp-2 (P23704), vma-1 (P11592)
- Nicotiana plumbaginifolia (Leadwort-leaved tobacco) (Tex-Mex tobacco): ATPB (P17614), atpB (P69370)
- Nicotiana quadrivalvis var. bigelovii (Indian tobacco) (Nicotiana bigelovii): atpB (P69369)
- Nicotiana rustica (Aztec tobacco): atpB (P26530)
- Nicotiana sp. (Tobacco): atpB (P26531)
- Nicotiana sylvestris (Wood tobacco) (South American tobacco): atpA (Q3C1H4), atpB (Q3C1J5)
- Nicotiana tabacum (Common tobacco): atpA (P00823), atpB (P00826)
- Nicotiana tomentosiformis (Tobacco): atpA (Q33C53), atpB (Q33C27)
- Nitratidesulfovibrio vulgaris (strain ATCC 29579 / DSM 644 / CCUG 34227 / NCIMB 8303 / VKM B-1760 / Hildenborough) (Desulfovibrio vulgaris): atpA (Q72E02), atpD (Q72E04)
- Nitratidesulfovibrio vulgaris (strain DP4) (Desulfovibrio vulgaris): atpA (A1VFJ3), atpD (A1VFJ5)
- Nitratidesulfovibrio vulgaris (strain DSM 19637 / Miyazaki F) (Desulfovibrio vulgaris): atpA (B8DRD0), atpD (B8DRD2)
- Nitratiruptor sp. (strain SB155-2): atpA (A6Q4C2), atpD (A6Q4C0)
- Nitrobacter hamburgensis (strain DSM 10229 / NCIMB 13809 / X14): atpA (Q1QQS5), atpD (Q1QQS8)
- Nitrobacter winogradskyi (strain ATCC 25391 / DSM 10237 / CIP 104748 / NCIMB 11846 / Nb-255): atpA (Q3SVJ4), atpD (Q3SVJ1)
- Nitrosococcus oceani (strain ATCC 19707 / BCRC 17464 / JCM 30415 / NCIMB 11848 / C-107): atpA (Q3J6M9), atpD (Q3J6N1), atpA (Q3J9F3)
- Nitrosomonas europaea (strain ATCC 19718 / CIP 103999 / KCTC 2705 / NBRC 14298): atpA (Q82XQ0), atpD (Q82XP8)
- Nitrosomonas eutropha (strain DSM 101675 / C91 / Nm57): atpA1 (Q0AJB2), atpA2 (Q0AEI9), atpD1 (Q0AJB0), atpD2 (Q0AEJ6)
- Nitrosopumilus maritimus (strain SCM1): atpA (A9A2R0)
- Nitrosospira multiformis (strain ATCC 25196 / NCIMB 11849 / C 71): atpA1 (Q2YCA5), atpA2 (Q2Y8G9), atpD1 (Q2YCA3), atpD2 (Q2Y8G2)
- Nocardia farcinica (strain IFM 10152): atpA (Q5Z0Y3), atpD (Q5Z0Y1)
- Nocardioides sp. (strain ATCC BAA-499 / JS614): atpA (A1SHI9), atpD (A1SHJ1)
- Nostoc punctiforme (strain ATCC 29133 / PCC 73102): atpA (B2J058), atpD (B2IUL2)
- Nostoc sp. (strain PCC 7120 / SAG 25.82 / UTEX 2576): atpA (P12405), atpD (P06540)
- Novosphingobium aromaticivorans (strain ATCC 700278 / DSM 12444 / CCUG 56034 / CIP 105152 / NBRC 16084 / F199): atpA (Q2G5N7), atpD (Q2G5N5)
- Nuphar advena (Common spatterdock) (Nuphar lutea subsp. advena): atpA (A1XFU0)
- Nymphaea alba (White water-lily) (Castalia alba): atpA (Q6EW63), atpB (Q6EW72)
- Nymphaea odorata (White water lily): atpB (Q9MU26)
- Nypa fruticans (Nypa palm): atpB (Q9BA85)
- Oceanobacillus iheyensis (strain DSM 14371 / CIP 107618 / JCM 11309 / KCTC 3954 / HTE831): atpA (Q8EM81), atpD (Q8EM83)
- Ochrosphaera neapolitana: atpA (Q40611), atpD (Q40612)
- Oenococcus oeni (strain ATCC BAA-331 / PSU-1): atpA (Q04G22), atpD (Q04G20)
- Oenothera argillicola (Appalachian evening primrose): atpA (B0Z4N2), atpB (B0Z4L0)
- Oenothera berteroana (Bertero's evening primrose): YMF19 (P08746)
- Oenothera biennis (German evening primrose) (Onagra biennis): atpA (B0Z4W6), atpB (B0Z4U4)
- Oenothera elata subsp. hookeri (Hooker's evening primrose) (Oenothera hookeri): atpA (Q9MTL7), atpB (Q9MTP7)
- Oenothera glazioviana (Large-flowered evening primrose) (Oenothera erythrosepala): atpA (B0Z550), atpB (B0Z528)
- Oenothera parviflora (Small-flowered evening primrose) (Oenothera cruciata): atpA (B0Z5D4), atpB (B0Z5B2)
- Oleidesulfovibrio alaskensis (strain ATCC BAA-1058 / DSM 17464 / G20) (Desulfovibrio alaskensis): atpA (Q313V8), atpD (Q313W0)
- Olimarabidopsis pumila (Dwarf rocket) (Arabidopsis griffithiana): atpA (A4QJR8), atpB (A4QJU0)
- Oltmannsiellopsis viridis (Marine flagellate) (Oltmannsiella viridis): atpA (Q20EV9), atpB (Q20EW8)
- Orientia tsutsugamushi (strain Boryong) (Rickettsia tsutsugamushi): atpA (A5CD07), atpD (A5CDA5)
- Orientia tsutsugamushi (strain Ikeda) (Rickettsia tsutsugamushi): atpA (B3CSS9), atpD (B3CRK6)
- Oryza nivara (Indian wild rice) (Oryza sativa f. spontanea): atpA (Q6ENH7), atpB (Q6ENG7)
- Oryza sativa (Rice): atpA (P0C2Z4), atpB (P0C2Z7)
- Oryza sativa subsp. indica (Rice): atpA (P0C2Z5), atpB (P0C2Z8)
- Oryza sativa subsp. japonica (Rice): atpA (P0C2Z6), ATPB (Q01859), atpB (P12085)
- Osmundastrum cinnamomeum (Cinnamon fern) (Osmunda cinnamomea): atpB (O03077)
- Ostreococcus tauri (Marine green alga): atpA (Q0P3K5), atpB (Q0P3P2)
- Paenarthrobacter aurescens (strain TC1): atpA (A1R7V5), atpD (A1R7V3)
- Panax ginseng (Korean ginseng): atpA (Q68S21), atpB (Q68RZ9)
- Parabacteroides distasonis (strain ATCC 8503 / DSM 20701 / CIP 104284 / JCM 5825 / NCTC 11152): atpA (A6L8N5), atpD (A6L8P2)
- Paraburkholderia xenovorans (strain LB400): atpA1 (Q13XV9), atpA2 (Q13SQ0), atpA3 (Q13IW9), atpD1 (Q13XV3), atpD2 (Q13SQ2), atpD3 (Q13IW3)
- Paracidovorax citrulli (strain AAC00-1) (Acidovorax citrulli): atpA (A1TJ39), atpD (A1TJ41)
- Paracoccus denitrificans (strain Pd 1222): atpA (A1B8N8), atpD (A1B8P0)
- Parafrankia sp. (strain EAN1pec): atpA (A8L3W3), atpD (A8L3W5)
- Paramagnetospirillum magneticum (strain ATCC 700264 / AMB-1) (Magnetospirillum magneticum): atpA (Q2VZN0), atpD (Q2VZN2)
- Parasynechococcus marenigrum (strain WH8102): atpA (Q7U8W5), atpD (Q7U8U7)
- Parvibaculum lavamentivorans (strain DS-1 / DSM 13023 / NCIMB 13966): atpA (A7HT50), atpD (A7HT52)
- Pasteurella multocida (strain Pm70): atpA (Q9CKW2), atpD (Q9CKW1)
- Pectinatus frisingensis: atpD (Q03235)
- Pectobacterium atrosepticum (strain SCRI 1043 / ATCC BAA-672) (Erwinia carotovora subsp. atroseptica): atpA (Q6CYJ3), atpD (Q6CYJ5)
- Pectobacterium carotovorum subsp. carotovorum (strain PC1): atpA (C6DJH0), atpD (C6DJH2)
- Pediococcus pentosaceus (strain ATCC 25745 / CCUG 21536 / LMG 10740 / 183-1w): atpA (Q03EL2), atpD (Q03EL4)
- Pelagibacter ubique (strain HTCC1062): atpA (Q4FP36), atpD (Q4FP38)
- Pelargonium hortorum (Common geranium) (Pelargonium inquinans x Pelargonium zonale): atpA (Q06FX6), atpB (Q06FV3)
- Pelobacter propionicus (strain DSM 2379 / NBRC 103807 / OttBd1): atpA1 (A1ALL5), atpD1 (A1ALL7), atpD2 (A1AP52)
- Pelodictyon phaeoclathratiforme (strain DSM 5477 / BU-1): atpA (B4SGC7), atpD (B4SAN6)
- Pelotomaculum thermopropionicum (strain DSM 13744 / JCM 10971 / SI): atpA (A5CYE4), atpD (A5CYE2)
- Penicillium glabrum (Penicillium frequentans): atp2 (P85446)
- Peptococcus niger: atpD (P42467)
- Petrotoga mobilis (strain DSM 10674 / SJ95): atpA (A9BFX5), atpD (A9BFX3)

This is EC 7.1.2.2, H(+)-transporting two-sector ATPase.
Other names: ATP synthase; chloroplast ATPase; F0F1-ATPase; F1-ATPase; FoF1-ATPase; H(+)-transporting ATPase; H(+)-transporting ATP synthase; mitochondrial ATPase
Class: Translocases (EC 7.-.-.-) > Catalysing the translocation of hydrons (EC 7.1.-.-) > Hydron translocation linked to the hydrolysis of a nucleoside triphosphate (EC 7.1.2.-)
Comments:
- A multisubunit non-phosphorylated ATPase that is involved in the transport of ions.
- Large enzymes of mitochondria, chloroplasts and bacteria with a membrane sector (Fo, Vo, Ao) and a cytoplasmic-compartment sector (F1, V1, A1).
- The F-type enzymes of the inner mitochondrial and thylakoid membranes act as ATP synthases.
- All of the enzymes included here operate in a rotational mode, where the extramembrane sector (containing 3 alpha- and 3 beta-subunits) is connected via the delta-subunit to the membrane sector by several smaller subunits.
- Within this complex, the gamma- and epsilon-subunits, as well as the 9-12 c subunits rotate by consecutive 120 degree angles and perform parts of ATP synthesis.
- This movement is driven by the H(+) electrochemical potential gradient.
- The V-type (in vacuoles and clathrin-coated vesicles) and A-type (archaeal) enzymes have a similar structure but, under physiological conditions, they pump H(+) rather than synthesize ATP.
- Formerly EC 3.6.1.34 and EC 3.6.3.14. (part 2 of 3)
